Pathway figure: Mutant seeds deficient in PA synthesis have increased permeability to Toluidine Blue
Paper: A Maternally Deposited Endosperm Cuticle Contributes to the Physiological Defects of transparent testa Seeds. Sylvain Loubéry, et al. Plant Physiol. 2018 Jul;177(3):1218-1233. PMC6052993, F7

Caption: Mutant seeds deficient in PA synthesis have increased permeability to Toluidine Blue. A, Toluidine Blue permeability tests were performed on ABA-treated (ruptured testa) seeds lacking regulators of flavonoid synthesis. B, Schematic of the flavonoid biosynthesis pathway. The three major end products, flavonols, anthocyanins, and PAs, are indicated in boldface colors; the different flavonoid biosynthesis mutants used are indicated next to the arrows. Toluidine Blue permeability tests were performed on ABA-treated (ruptured testa) wild-type (WT) and mutant seeds as indicated. Arrows in the pathway may represent several enzymatic steps. Permeability tests performed on PAC-treated seeds (with unruptured testa) are presented in Supplemental Figure S5.
